A compound

Properties
  Formula: C29H36O16
  Exact mass: 640.2003
  Mol weight: 640.58

This compound is beta-Hydroxyacteoside.
KEGG compound C17528

Cross-references
  PubChem: 96023873
  ChEBI: 81161
  KNApSAcK: C00036800
  NIKKAJI: J446.229G
